iAM_Pc455: Thiamine metabolism
Organism: Plasmodium cynomolgi strain B
2 reactions and 2 genes.
The model file names no subsystems; reactions are grouped by the subsystem or pathway that their identifiers have in BiGG, VMH, KEGG or MetaCyc, so a group may be only a fragment of its pathway.

1. Thiamin phosphatase (THMP), EC 3.1.3.2
   H2O + Thiamin monophosphate -> Phosphate + Thiamin  (cytosol)
   Genes: PCYB_143210

2. Thiamine diphosphokinase (TMDPK), EC 2.7.6.2
   ATP + Thiamin -> AMP + H+ + Thiamine diphosphate  (cytosol)
   Genes: PCYB_073190

Genes: PCYB_143210, PCYB_073190